Reaction class: C1b-C1x:O2b+*-*+C1y:C2b-C2x; C2b-C1y:*-C1x:C1b+C2c-C1x+C1d; C2c-C1d:*-O1a:C1a+C1a+C2b-C1a+C1a+C1y
KEGG reaction class RC03300 (atom-type changes at the reaction centre, the different atoms and the matched atoms)

Substrate-product pairs:
- Geranylgeranyl diphosphate / (R)-Nephthenol

Reactions:
- Geranylgeranyl diphosphate + H2O <=> (R)-Nephthenol + Diphosphate (R10897)
